Curated chemical-gene interactions, Comparative Toxicogenomics Database
Organism: Pimephales promelas

The compound binds to protein:
- AR (PMID 15597887)

Compound: Metribolone (MeSH D015741)
